Curated chemical-gene interactions, Comparative Toxicogenomics Database
Organism: Homo sapiens

The compound results in increased expression of protein:
- CXCL8, IL10, IL6, TNF, TNFRSF1A, TNFRSF1B (PMID 10072544)
- CD83, CD86 (PMID 17698565)
- CSF2, IL1B (PMID 12574323)
- CAT (PMID 11313354)
- CCL20 (PMID 15191912)
- CTNNB1 (PMID 11739494)
- PPBP (PMID 15316029)
- PTGS2 (PMID 15944324)

The compound results in increased secretion of protein:
- CAT, MPO (PMID 17654044)
- CCL2 (PMID 15196211)
- CXCL8 (PMID 11527995)
- IL10 (PMID 12115622)
- IL12B (PMID 18279049)
- IL6 (PMID 12225373)
- TNF (PMID 12805067)

The compound results in increased expression of mRNA:
- MMP7, PLAUR (PMID 11739494)
- CAT (PMID 11313354)
- CXCL8 (PMID 11527995)
- SLC7A11 (PMID 17200146)
- TNF (PMID 11994432)

The compound analog results in increased expression of protein:
- CXCL8, IL1B, IL6, PTGS2, TNF (PMID 12946449)
- FTL (PMID 16239567)

The compound results in decreased expression of mRNA:
- CLEC7A, TLR2, TLR4 (PMID 21329777)

The compound analog results in decreased expression of mRNA:
- BIRC3, XIAP (PMID 16803582)

The compound analog results in increased expression of mRNA:
- FTL (PMID 16239567)
- PTGS2 (PMID 12946449)

The compound analog affects the localization of protein:
- NCF1, NCF2 (PMID 12101222)

The compound analog results in increased phosphorylation of protein:
- NCF1, NCF2 (PMID 12101222)

The compound affects the secretion of protein:
- CCL2 (PMID 15196211)

The compound results in increased degradation of protein:
- NFKBIA (PMID 11527995)

The compound analog results in decreased activity of protein:
- PLA2G5 (PMID 11741884)

The compound analog results in increased secretion of protein:
- PLA2G5 (PMID 11741884)

Interactions in context:
- SB 203580 inhibits the reaction [the compound results in increased expression of CD83 protein] (PMID 17698565)
- SB 203580 inhibits the reaction [the compound results in increased expression of CD86 protein] (PMID 17698565)
- CLEC7A protein alternative form binds to the compound (PMID 16622020)
- CLEC7A protein binds to the compound (PMID 16622020)
- CLEC7A protein promotes the reaction [the compound results in increased metabolism of Leukotriene C4] (PMID 17030235)
- CLEC7A protein promotes the reaction [the compound results in increased secretion of IL12B protein] (PMID 18279049)
- CLEC7A protein promotes the reaction [the compound results in increased secretion of TNF protein] (PMID 18279049)
- the compound inhibits the reaction [Lipopolysaccharides results in decreased expression of CLEC7A mRNA] (PMID 21329777)
- CSF2 protein promotes the reaction [the compound results in increased secretion of CXCL8 protein] (PMID 12176910)
- TNFAIP6 protein modified form inhibits the reaction [the compound results in increased expression of CXCL1 protein] (PMID 12401803)
- [Butyric Acid co-treated with the compound] results in increased secretion of CXCL8 protein (PMID 15196572)
- Gliotoxin inhibits the reaction [the compound results in increased expression of CXCL8 mRNA] (PMID 11527995)
- N-(2-cyclohexyloxy-4-nitrophenyl)methanesulfonamide inhibits the reaction [the compound analog results in increased expression of CXCL8 protein] (PMID 12946449)
- nimesulide inhibits the reaction [the compound analog results in increased expression of CXCL8 protein] (PMID 12946449)
- FCGR3B protein results in decreased susceptibility to the compound (PMID 12186843)
- IFNG protein affects the reaction [[the compound co-treated with resiquimod] results in increased expression of IL10 protein] (PMID 18490488)
- IFNG protein affects the reaction [the compound results in increased expression of IL10 protein] (PMID 18490488)
- IFNG protein inhibits the reaction [the compound results in increased expression of IL10 protein] (PMID 16713974)
- IFNG protein promotes the reaction [[the compound co-treated with resiquimod] results in increased expression of [IL12A protein binds to IL12B protein]] (PMID 18490488)
- IFNG protein promotes the reaction [[the compound co-treated with resiquimod] results in increased expression of IL12B protein] (PMID 18490488)
- IFNG protein promotes the reaction [[the compound co-treated with resiquimod] results in increased expression of [IL12B protein binds to IL23A protein]] (PMID 18490488)
- IFNG protein promotes the reaction [the compound results in increased expression of [IL12A protein binds to IL12B protein]] (PMID 18490488)
- IFNG protein promotes the reaction [the compound results in increased expression of IL12B protein] (PMID 18490488)
- IFNG protein promotes the reaction [the compound results in increased expression of [IL12B protein binds to IL23A protein]] (PMID 18490488)
- IL10 protein inhibits the reaction [the compound results in increased expression of TNF protein] (PMID 11994432)
- SB 203580 inhibits the reaction [the compound results in increased secretion of IL10 protein] (PMID 17698565)
- [the compound co-treated with resiquimod] results in increased expression of IL10 protein (PMID 18490488)
- the compound inhibits the reaction [Lipopolysaccharides results in increased secretion of IL10 protein] (PMID 21329777)
- [the compound co-treated with resiquimod] results in increased expression of [IL12A protein binds to IL12B protein] (PMID 18490488)
- [the compound co-treated with resiquimod] results in increased expression of IL12B protein (PMID 18490488)
- [the compound co-treated with resiquimod] results in increased expression of [IL12B protein binds to IL23A protein] (PMID 18490488)
- the compound results in increased expression of [IL12B protein binds to IL23A protein] (PMID 18490488)
- N-(2-cyclohexyloxy-4-nitrophenyl)methanesulfonamide inhibits the reaction [the compound analog results in increased expression of IL1B protein] (PMID 12946449)
- nimesulide inhibits the reaction [the compound analog results in increased expression of IL1B protein] (PMID 12946449)
- IL4 protein inhibits the reaction [the compound affects the metabolism of Leukotriene B4] (PMID 11861792)
- IL4 protein promotes the reaction [the compound affects the metabolism of Hydroxyeicosatetraenoic Acids metabolite] (PMID 11861792)
- N-(2-cyclohexyloxy-4-nitrophenyl)methanesulfonamide inhibits the reaction [the compound analog results in increased expression of IL6 protein] (PMID 12946449)
- nimesulide inhibits the reaction [the compound analog results in increased expression of IL6 protein] (PMID 12946449)
- SB 203580 inhibits the reaction [the compound results in increased secretion of IL6 protein] (PMID 17698565)
- the compound inhibits the reaction [Lipopolysaccharides results in increased secretion of IL6 protein] (PMID 21329777)
- Arachidonic Acid affects the reaction [the compound analog affects the localization of NCF1 protein] (PMID 12101222)
- Linoleic Acid affects the reaction [the compound analog affects the localization of NCF1 protein] (PMID 12101222)
- NCF1 protein promotes the reaction [the compound analog affects the localization of NCF2 protein] (PMID 12101222)
- PLA2G4A protein promotes the reaction [the compound analog affects the localization of NCF1 protein] (PMID 12101222)
- the compound analog promotes the reaction [NCF1 protein binds to NCF2 protein] (PMID 12101222)
- Arachidonic Acid affects the reaction [the compound analog affects the localization of NCF2 protein] (PMID 12101222)
- Linoleic Acid affects the reaction [the compound analog affects the localization of NCF2 protein] (PMID 12101222)
- PLA2G4A protein promotes the reaction [the compound analog affects the localization of NCF2 protein] (PMID 12101222)
- PLA2G4A protein promotes the reaction [the compound analog results in increased metabolism of Leukotriene B4] (PMID 11741884)
- SIRPA protein inhibits the reaction [the compound results in increased secretion of TNF protein] (PMID 12805067)
- SYK protein promotes the reaction [the compound results in increased metabolism of Leukotriene C4] (PMID 17030235)
- the compound inhibits the reaction [Lipopolysaccharides results in decreased expression of TLR2 mRNA] (PMID 21329777)
- the compound inhibits the reaction [Lipopolysaccharides results in decreased expression of TLR4 mRNA] (PMID 21329777)
- cacospongionolide B inhibits the reaction [the compound results in increased expression of TNF protein] (PMID 12721113)
- Dexamethasone inhibits the reaction [the compound results in increased expression of TNF protein] (PMID 12721113)
- SB 203580 promotes the reaction [the compound results in increased secretion of TNF protein] (PMID 17698565)
- TNFAIP6 protein modified form inhibits the reaction [the compound results in increased expression of TNF protein] (PMID 12401803)
- the compound inhibits the reaction [Lipopolysaccharides results in increased secretion of TNF protein] (PMID 21329777)
- TNFAIP6 protein modified form results in decreased susceptibility to the compound (PMID 12401803)

Effects on cell and tissue processes:
- Aspirin promotes the reaction [the compound results in increased apoptotic process], in Neutrophils, Cells, Cultured (PMID 16936242)
- Sodium Salicylate promotes the reaction [the compound results in increased apoptotic process], in Neutrophils, Cells, Cultured (PMID 16936242)
- the compound results in increased apoptotic process, in Neutrophils, Cells, Cultured (PMID 16936242)
- Benzalkonium Compounds promotes the reaction [the compound results in increased complement activation], in Serum (PMID 14562177)
- Betaxolol inhibits the reaction [the compound results in increased complement activation], in Serum (PMID 14562177)
- Heparin analog inhibits the reaction [the compound results in increased complement activation], in Serum (PMID 8014028)
- Heparin inhibits the reaction [the compound results in increased complement activation], in Serum (PMID 8014028)
- Timolol inhibits the reaction [the compound results in increased complement activation], in Serum (PMID 14562177)
- the compound results in increased complement activation, in Serum (PMID 14562177, 8014028)
- 4-aminobenzhydrazide inhibits the reaction [the compound results in increased hypochlorous acid biosynthetic process], in Neutrophils, Cells, Cultured (PMID 7772042)
- the compound results in increased hypochlorous acid biosynthetic process, in Neutrophils, Cells, Cultured (PMID 7772042)
- Ketamine inhibits the reaction [the compound results in increased neutrophil activation], in Neutrophils (PMID 12198030)
- the compound results in increased neutrophil activation, in Neutrophils (PMID 12198030)
- the compound results in increased neutrophil extracellular trap, in Neutrophils (PMID 39730015)
- Colchicine inhibits the reaction [[IL13 protein results in increased phagocytosis] which results in increased uptake of the compound], in Macrophages (PMID 32712770)
- [Disulfiram affects phagocytosis] which affects the uptake of the compound, in Macrophages (PMID 32712770)
- [IL13 protein results in increased phagocytosis] which results in increased uptake of the compound, in Macrophages (PMID 32712770)
- Zinc Sulfate affects the reaction [[Disulfiram affects phagocytosis] which affects the uptake of the compound], in Macrophages (PMID 32712770)
- [Ziram affects phagocytosis] which affects the uptake of the compound, in Macrophages (PMID 32712770)
- the compound results in increased positive regulation of neutrophil activation, in Neutrophils, Cells, Cultured (PMID 7772042)
- epicatechin gallate promotes the reaction [the compound results in increased positive regulation of phagocytosis], in Neutrophils, Cells, Cultured (PMID 26187476)
- [epigallocatechin gallate co-treated with gallocatechol co-treated with epicatechin gallate co-treated with Catechin analog] promotes the reaction [the compound results in increased positive regulation of phagocytosis], in Neutrophils, Cells, Cultured (PMID 26187476)
- epigallocatechin gallate promotes the reaction [the compound results in increased positive regulation of phagocytosis], in Neutrophils, Cells, Cultured (PMID 26187476)
- the compound results in increased positive regulation of phagocytosis, in Neutrophils, Cells, Cultured (PMID 26187476)
- Fat Emulsions, Intravenous inhibits the reaction [the compound results in increased positive regulation of reactive oxygen species biosynthetic process], in Blood (PMID 26162596)
- Lipofundin inhibits the reaction [the compound results in increased positive regulation of reactive oxygen species biosynthetic process], in Blood (PMID 26162596)
- [Thiophanate co-treated with Tetradecanoylphorbol Acetate co-treated with thiacloprid] promotes the reaction [the compound results in increased positive regulation of reactive oxygen species biosynthetic process], in Macrophages (PMID 35395341)
- the compound results in increased positive regulation of reactive oxygen species biosynthetic process, in Blood (PMID 26162596)
- [epigallocatechin gallate co-treated with gallocatechol co-treated with epicatechin gallate co-treated with Catechin analog] inhibits the reaction [the compound results in increased positive regulation of superoxide anion generation], in Neutrophils, Cells, Cultured (PMID 26187476)
- the compound results in increased positive regulation of superoxide anion generation, in Neutrophils, Cells, Cultured (PMID 26187476, 7772042)

Compound: Zymosan (MeSH D015054)
